Analysis of Differential miRNA Expression in the Duodenum of Escherichia coli F18-Sensitive and -Resistant Weaned Piglets
Analysis of Differential miRNA Expression in the Duodenum of Escherichia coli F18-Sensitive and -Resistant Weaned Piglets. Lan Ye, et al. PLoS One. 2012;7(8):e43741. PMC3427155, F2

Note: Rectangles with rounded corners figure represent differentially expressed miRNAs (red – increased, blue – decreased); circles represent genes; lines represent regulatory relations between differentially expressed miRNAs and genes. Size of points is related to the degree of interaction.

Candidate Homo sapiens genes, from OCR of the figure and alias matching: DIAPH1, FGF7, DGKH, NCOA4, ATP2A2, VPS4B, SEMA4D, SORT1, EDNRB, F11R, MIR1256, PRKAR2B, AXIN2, CXCL12, PRKAB2, EGLN2, LAMA2, RBL2, LPAR1, CDC14B, ACTG1, PIK3CA, CTSC, LAMC1, ACVR2A, PDE7B, SMC1A, CEBPA, EGFR, PLXNC1, PDGFRA, ABL2, CREB1, CNR1, PPP2CA, CBL, SMAD4, VDAC1, CNTNAP2, GNA13, STAG2, CLOCK, IGF2R, GDF6, PPARGC1A, PDE4D, ITPKB, MIR136, PDE10A, TNXB, DCN, CBLB, NRP1, ALCAM, ITGA4, NR3C1, PTPRM, PPP3CA
